# Fortimicin FU-10
KEGG compound C17971

## Properties
  Formula: C12H24N2O9
  Exact mass: 340.1482
  Mol weight: 340.327

## Cross-references
  PubChem: 96024191
  ChEBI: 81422
